Bosutinib
KEGG drug group DG00718

## Class
* Antineoplastic
* DG01918  Tyrosine kinase inhibitor
* DG03161  BCR-ABL inhibitor
* Metabolizing enzyme substrate
* DG01633  CYP3A/CYP3A4 substrate
* DG02913  CYP3A4 substrate

## Members
* D03252  Bosutinib (USAN)  <US>
* D09728  Bosutinib hydrate (JAN)  <JP/US>

## Comment
* ATC code: L01EA04
